dinoseb
Homo sapiens, Comparative Toxicogenomics Database, MeSH C018527

Dinoseb results in decreased localization of protein:
- SOX17 (PMID 24154490)

Effects on cell and tissue processes:
- dinoseb results in increased negative regulation of cellular metabolic process, in Neural Stem Cells, Cell Line, Tumor, Mitochondria (PMID 28774849)
- dinoseb results in decreased plasma membrane organization, in Neural Stem Cells, Cell Line, Tumor (PMID 28774849)
- dinoseb inhibits the reaction [Potassium Chloride results in increased positive regulation of cytosolic calcium ion concentration], in Neural Stem Cells, Cell Line, Tumor (PMID 28774849)
- dinoseb results in increased positive regulation of cytosolic calcium ion concentration, in Neural Stem Cells, Cell Line, Tumor (PMID 28774849)
- dinoseb results in decreased positive regulation of protein import into nucleus, in Pluripotent Stem Cells, Cells, Cultured (PMID 24154490)
- dinoseb results in increased positive regulation of reactive oxygen species biosynthetic process, in Neural Stem Cells, Cell Line, Tumor (PMID 28774849)
